MNXR183356: 2,3-bis-(O-phytanyl)-sn-glycerol 1-phosphate:acceptor oxidoreductase

Reaction: AH2 (MNXM1102421) + 2,3-bis-O-(geranylgeranyl)-sn-glycerol 1-phosphate (MNXM741317) = 2,3-bis-O-(phytanyl)-sn-glycerol 1-phosphate (MNXM145628) + A (MNXM35)
Not balanced or not checked.
EC numbers: 1.3.99.34 (Transferred entry: 1.3.7.11)

The same reaction in each source database:
- ModelSEED rxn40163 (2,3-bis-(O-phytanyl)-sn-glycerol 1-phosphate:acceptor oxidoreductase): A + 2,3-Bis-(O-phytanyl)-sn-glycerol 1-phosphate = 2,3-Bis-O-(geranylgeranyl)glycerol 1-phosphate + AH2
